Pathway: coenzyme A biosynthesis
Organism: Enterococcus faecalis (strain ATCC 700802 / V583)

Class: Cofactor biosynthesis

Sub-pathway: CoA from (R)-pantothenate
Step 1 of 5: Pantothenate kinase, gene coaA (EF_0168), UniProt Q839J7, EC 2.7.1.33
  (R)-pantothenate + ATP = (R)-4'-phosphopantothenate + ADP + H(+) [RHEA:16373]
  Location: Cytoplasm
  Evidence for the pathway: by sequence model
Step 4 of 5: Phosphopantetheine adenylyltransferase, gene coaD (EF_2451), UniProt Q831P9, EC 2.7.7.3
  (R)-4'-phosphopantetheine + ATP + H(+) = 3'-dephospho-CoA + diphosphate [RHEA:19801]
  Cofactors: Mg(2+)
  Location: Cytoplasm
  Function: Reversibly transfers an adenylyl group from ATP to 4'-phosphopantetheine, yielding dephospho-CoA (dPCoA) and pyrophosphate.
  Evidence for the pathway: by sequence model
Step 5 of 5: Dephospho-CoA kinase, gene coaE (EF_0880), UniProt Q837G2, EC 2.7.1.24
  3'-dephospho-CoA + ATP = ADP + CoA + H(+) [RHEA:18245]
  Location: Cytoplasm
  Function: Catalyzes the phosphorylation of the 3'-hydroxyl group of dephosphocoenzyme A to form coenzyme A.
  Evidence for the pathway: by sequence model
